Pathway figure: Signal transduction pathways activated by DNA to stimulate type I IFN expression
Paper: Activation and Regulation of DNA-Driven Immune Responses. Søren R. Paludan. Microbiol Mol Biol Rev. 2015 Jun;79(2):225-241. PMC4429241, F2
Text mining of the figure suggests these Homo sapiens genes: TLR9, MYD88, MAVS, TRIM25, IRAK4, TRAF6, IRAK1, IRF7, TRAF2, TRAF5, TBK1, IRF3, BAX, CGAS, ZDHHC1, AMFR

Caption: Signal transduction pathways activated by DNA to stimulate type I IFN expression. Innate DNA sensing induces the activation of three signaling pathways to stimulate type I IFN expression. (A) TLR9; (B) RNA polymerase III; (C) cGAS. ER, endoplasmic reticulum. Blue, sensor; green, adaptor; purple, IRF pathway; light green, NF-κB pathway; claret, other signaling molecules; yellow boxes, biological effector functions.
